MNXR168145: reaction in the MetaNetX namespace

Reaction: 3-oxononanoyl-[ACP] + CO2 + CoA = heptanoyl-CoA + carboxyacetyl-[acyl-carrier protein]
Not balanced or not checked.
Compounds:
- 3-oxononanoyl-[ACP] (MNXM1091345; rheaG:9944)
- CO2 (MNXM13; chebi:16526), CO2, charge 0, SMILES O=C=O
- CoA (MNXM727276; chebi:57287), C21H32N7O16P3S, charge -4, SMILES CC(C)(COP(=O)([O-])OP(=O)([O-])OC[C@H]1O[C@@H](N2C=NC3=C2N=CN=C3N)[C@H](O)[C@@H]1OP(=O)([O-])[O-])[C@@H](O)C(=O)NCCC(=O)NCCS
- heptanoyl-CoA (MNXM1104615; chebi:78811), C28H44N7O17P3S, charge -4, SMILES CCCCCCC(=O)SCCNC(=O)CCNC(=O)[C@H](O)C(C)(C)COP(=O)([O-])OP(=O)([O-])OC[C@H]1O[C@@H](N2C=NC3=C2N=CN=C3N)[C@H](O)[C@@H]1OP(=O)([O-])[O-]
- carboxyacetyl-[acyl-carrier protein] (MNXM731937; chebi:17330), C3H3O3S*, charge 0, SMILES [*]SC(=O)CC(=O)O

The same reaction in each source database:
- Rhea 42260: heptanoyl-CoA + malonyl-[ACP] + H(+) = 3-oxononanoyl-[ACP] + CO2 + CoA
